Organism: Homo sapiens
Source: CORUM
Cell line: in vitro
Purification: coimmunoprecipitation
Reference: PMID 9435229

Subunits (2):
- FLT4 (fms related receptor tyrosine kinase 4): Vascular endothelial growth factor receptor 3
- VEGFD (vascular endothelial growth factor D): Vascular endothelial growth factor D

Complex: FLT4-VEGFD complex
Vascular endothelial growth factor D (VEGF-D) binds to and activates tyrosine kinases VEGF receptor 2 (KDR) and VEGF receptor 3 (Flt4) extracellular domains to induce angiogenesis and lymphangiogenesis.
Synonyms: VEGFD-VEGFR3 complex
Functions: angiogenesis; lymphangiogenesis; cell surface receptor protein tyrosine kinase signaling pathway; vascular endothelial growth factor signaling pathway; vascular endothelial growth factor receptor signaling pathway
Drugs: Pazopanib (GW786034), is a multitargeted tyrosine kinase inhibitor targeting VEGFR-1, -2, and -3, PDGFR-A, -B, and c-Kit. Pazopanib binds to the ATP pocket of the tyrosine kinase on the internal domain of the receptor, inhibiting activation and downstream VEGFR signaling (PMID: 23359171). Sunitinib (SU11248) is a multitargeted tyrosine kinase inhibitor of VEGFR-1, -2, -3, PDGFRs, KIT, FLT3, RET and CSF-1R. Sunitinib binds to the ATP pocket of the tyrosine kinase on the internal domain of the receptor, inhibiting activation and downstream VEGFR signaling (PMID: 23359171). Nintedanib (BIBF 1120) is a multitargeted tyrosine kinase inhibitor which simultaneously acts on three key receptor families involved in angiogenesis: VEGFR1-3, PDGFRA,-B and FGFR1-4. Nintedanib binds to the ATP pocket of the tyrosine kinase on the internal domain of the receptor, inhibiting activation and downstream VEGFR signaling (PMID: 18559524, 23359171). The tyrosine kinase inhibitor axitinib is a selective inhibitor of VEGFR-1 (FLT1), -2 (KDR) and -3 (FLT4). Binding of axitinib to the kinase domain of VEGF receptors stabilizes an inactive conformation of the kinase, thus inhibiting signal transduction by VEGF (PMID: 19876699).
